Reaction: Pyridoxamine phosphate + 2-Oxoglutarate <-> Pyridoxal phosphate + D-Glutamate (SABIO-RK)